An enzyme

[Reaction]
* alpha-D-glucose 1-phosphate + riboflavin = D-glucose + FMN

[Reactions in KEGG]
* D-Glucose 1-phosphate + Riboflavin <=> D-Glucose + FMN (R00550)

[Substrates]
* alpha-D-glucose 1-phosphate; riboflavin

[Products]
* D-glucose; FMN

[Pathways]
* Riboflavin metabolism (map00740)
* Metabolic pathways (map01100)

Name of this enzyme: riboflavin phosphotransferase
EC 2.7.1.42
Class: Transferases > Transferring phosphorus-containing groups > Phosphotransferases with an alcohol group as acceptor
Systematic name: alpha-D-glucose-1-phosphate:riboflavin 5'-phosphotransferase
Also called: riboflavine phosphotransferase; glucose-1-phosphate phosphotransferase; G-1-P phosphotransferase; D-glucose-1-phosphate:riboflavin 5'-phosphotransferase

[History]
* EC 2.7.1.42 created 1961

[References]
* Katagiri H et al. The transphosphorylation reactions catalyzed by glucose 1-phosphate phosphotransferases of Escherichia coli. I. Enzymic phosphorylation of riboflavine. J Biochem (Tokyo) 46:1119-1126 (1959)
